Reactions and enzymes of one metabolic pathway
1. 2,2-dichloroacetate + NADP+ + chloride + H+ = trichloroethene + NADPH + dioxygen
   enzyme:  (EC 1.21.1)
   note: natural substrates
   ids: MetaCyc RXN-9151
2. 2,2-dichloroacetate + dioxygen + NADPH = oxalate + chloride + NADP+ + H+
   enzyme: no enzyme assigned
   note: This is an unbalanced reaction. It is a hypothetical reaction.|CITS: [11730869]|; natural substrates
   ids: MetaCyc RXN-9152
3. UDP-alpha-D-glucose + trichloroethanol = H+ + trichloroethanol glucoside + UDP
   enzyme:  (EC 2.4.1)
   note: natural substrates
   ids: MetaCyc RXN-9154
4. trichloroethene + dioxygen = 2,2,2-trichloroacetate + H+
   enzyme: no enzyme assigned
   note: natural substrates
   ids: MetaCyc RXN-9149
5. trichloroethene + dioxygen + NADPH + H+ = trichloroethanol + H2O + NADP+
   enzyme: no enzyme assigned
   note: natural substrates
   ids: MetaCyc RXN-9153
6. 2,2,2-trichloroacetate + dioxygen + NADPH = oxalate + chloride + NADP+ + H+
   enzyme: no enzyme assigned
   note: natural substrates
   ids: MetaCyc RXN-9150
7. trichloroethanol + dioxygen = 2,2,2-trichloroacetate + H2O + H+
   enzyme: no enzyme assigned
   note: natural substrates
   ids: MetaCyc RXN-9155
Gene names in square brackets are Swiss-Prot proteins with that EC number.

Pathway: trichloroethene degradation (MetaCyc pathway; reactions matched in BKMS-react)